Regulon: EFG1 regulon (part 1 of 9)
Species: Candida albicans SC5314
Database: YEASTRACT+
Systematic name: CR_07890W_A
Product: KilA-N domain-containing central transcriptional regulator EFG1
Targets: 6173 genes: 676 with DNA binding evidence, 6166 with expression evidence, 669 with both
Sign: positive means that the factor raises the gene's expression

EMSA (direct evidence; PMID 11395474). Strain SC5314. Condition: Control. Genes bound (1):
ALS3

ChIP (direct evidence; PMID 12798685). Strain SC5314. Condition: SCAA-medium. Genes negatively regulated (1):
EFG1

ChIP (direct evidence; PMID 16682460). Strain SC5314. Condition: SCAA medium. Genes positively regulated (1):
CZF1

ChIP (direct evidence; PMID 18685084). Strain SC5314. Condition: Control. Genes bound (3):
ALS3, ECE1, HWP1

ChIP (direct evidence; PMID 19528234). Strain SC5314. Condition: YPD at 25oC. Genes negatively regulated (1):
CHT3

Chip-on-chip (direct evidence; PMID 19528234). Strain SC5314. Condition: Hyphal growth. Genes bound (3):
CHT3, DSE1, SCW11

Chip-on-chip (direct evidence; PMID 19528234). Strain SC5314. Condition: Yeast growth. Genes bound (1):
CHT3

Chip-on-chip (direct evidence; PMID 23236295). Strain SC5314. Condition: Hyphal growth. Genes bound (4):
BRG1, EFG1, NRG1, TEC1

Chip-on-chip (direct evidence; PMID 23855748). Strain SC5314. Condition: White cells. Genes bound (6):
AAF1, C3_07550C_A, CR_00310C_A, HIT1, TCC1, TEC1

RT-PCR - wt vs mutant promoter sequence (direct evidence; PMID 28787458). Strain SC5314. Condition: YPD growth, 37.C, 5% CO2 during 24h. Genes positively regulated (2):
CIT1, MDH1-1

ChIP (direct evidence; PMID 33168610). Strain SN250. Condition: YPD 30.C with 50 ng/ml of caspofungin for 5 min. Genes bound (2):
ALS1, ECM331

ChIP-seq (direct evidence; PMID 33168610). Strain SN250. Condition: 250 ng/mL caspofungin for 2h at 30.C. Genes bound (1):
ALS1

ChIP (direct evidence; PMID 33168610). Strain SN250. Condition: YPD 30.C with 125 ng/ml of caspofungin for 30min. Genes bound (1):
CAS5

Yeast two-hybrid assays (direct evidence; PMID 33168610). Strain SN250. Condition: synthetic double-dropout medium and quadruple-dropout medium, 30.C. Genes bound (1):
CAS5

Chip-on-chip (direct evidence; PMID 21923768). Strain SC5314. Condition: Yeast growth. Genes bound (76):
AAF1, ADAEC, AHR1, ALS3, BET2, GAC1, C1_01150C_A, C1_01490W_A, C1_03870C_A, C1_03880C_A, C1_05150C_A, C1_05160C_A, C1_10140C_A, C2_03500W_A, QCR6, C3_04540C_A, C3_05160C_A, C3_05450C_A, C3_05460W_A, C3_05990C_A, C3_07550C_A, C4_02740W_A, SYF1, C4_06420W_A, C5_01090C_A,
C6_00490W_A, C6_00730W_A, C6_00890W_A, C6_03600C_A, C7_04210C_A, CBF1, CCT6, CLN3, CPP1, CRZ2, CR_00310C_A, CR_01440C_A, CR_02630C_A, CR_03930C_A, CR_03940W_A, CR_07870W_A, CR_10140W_A, CUP9, CZF1, DEF1, DRE2, EFG1, EXO70, FAA4, FAT1,
FET31, FGR17, GAC2, GAL1, GAL102, GAL7, HAP41, HGT7, HIT1, HSP90, NAP1, NRG1, PDC11, PEX7, RFG1, RHB1, RPL7, SBP1, SHA3, SWE1, TCC1, TEC1, WOR1, WOR2, WOR4,
tH(GUG)3

Chip-on-chip (direct evidence; PMID 22265407). Strain SC5314. Condition: Biofilm. Genes bound (415):
AAF1, AAT1, AAT21, ACO1, ADAEC, ADE2, AGA1, AGC1, AGP3, AHR1, ALG6, ALS1, ALS3, ALS4, ALS6, ALS7, ALS9, ANB1, ARP8, ATO1, BCR1, BGL2, BMT1, BMT7, BMT9,
BRG1, BUD14, BUD20, BUD31, BUD5, C1_00190C_A, GAC1, C1_01360C_A, HOT1, C1_01490W_A, C1_01510W_A, C1_01950C_A, C1_02730W_A, C1_03870C_A, C1_03880C_A, CIS308, C1_04350C_A, C1_04470C_A, C1_04580C_A, C1_04990C_A, C1_05150C_A, C1_05920W_A, C1_06150W_A, C1_06320W_A, C1_08340C_A,
C1_08350C_A, C1_09320C_A, C1_09330W_A, C1_09910C_A, C1_10140C_A, C1_10360C_A, C1_10580C_A, C1_10840C_A, C1_10850W_A, C1_11080W_A, CWP419, C1_12250C_A, C1_12800W_A, C1_12910W_A, C1_13100W_A, C1_13250W_A, C1_13330C_A, SMF13, C1_14350W_A, C2_00740C_A, C2_00750W_A, C2_01750C_A, C2_02390W_A, C2_03530W_A, C2_03950W_A,
C2_05570C_A, C2_05580W_A, C2_05640W_A, C2_05710C_A, C2_05860C_A, C2_05870W_A, SKY2, C2_08060W_A, C2_08150W_A, C2_08320C_A, C2_08330W_A, IRF1, C2_09880C_A, C2_10050W_A, C3_00360W_A, C3_01230C_A, C3_01560W_A, C3_02660W_A, C3_03150W_A, C3_03370C_A, C3_03380W_A, C3_04590W_A, C3_04730C_A, C3_05160C_A, C3_05450C_A,
C3_05460W_A, C3_05990C_A, C3_06830C_A, C3_06950W_A, C3_07170C_A, C3_07370W_A, C3_07540C_A, C3_07550C_A, C4_00750C_A, C4_02720C_A, C4_02740W_A, C4_03500C_A, C4_04010W_A, C4_04860W_A, C4_05790W_A, C4_05900C_A, C4_06420W_A, C4_06740C_A, C5_00400C_A, C5_00510W_A, UBC13, C5_01090C_A, C5_01110W_A, C5_01590W_A, C5_02280C_A,
OPY1, SRG1, C5_02640W_A, C5_03410C_A, C5_03430W_A, C5_03510C_A, C5_03710C_A, C5_03730W_A, C5_03880C_A, CSU52, C5_04050W_A, C6_00290W_A, C6_00490W_A, GPX31, C6_00890W_A, C6_01450C_A, C6_02090C_A, CMI1, C6_02330W_A, C6_02680W_A, C6_02810C_A, C6_03360C_A, C6_03370W_A, C6_03470W_A, C6_03600C_A,
C7_00120W_A, C7_00130W_A, C7_00350C_A, C7_00420C_A, C7_00430W_A, C7_00630C_A, C7_01430C_A, C7_01440W_A, C7_01680C_A, C7_01690W_A, C7_01910C_A, C7_02120C_A, C7_02140W_A, C7_02260W_A, C7_03230C_A, C7_03240W_A, C7_03550C_A, C7_03560W_A, C7_04210C_A, CAN2, CAN3, CAS5, CCE1, CCN1, CDC34,
CDG1, CDR3, CEF3, CFL2, CHA1, CHT3, CIT1, CLA4, CLB2, CLN3, COX19, CPP1, CRZ2, CR_00010C_A, CR_00040C_A, CR_00220W_A, CR_00310C_A, CR_00910W_A, CR_01440C_A, CR_02270C_A, CR_02630C_A, ATG13, CR_03250C_A, CR_03260W_A, CR_03470W_A,
CR_03510W_A, CR_03930C_A, CR_03940W_A, CR_05330W_A, CR_05580C_A, CR_06140W_A, CR_06450W_A, CR_07080W_A, CR_07160C_A, CR_07170W_A, CR_07820W_A, CR_08420W_A, CR_08830W_A, SLP3, CR_09390C_A, CR_09410W_A, CSP37, CSR1, CUP9, CZF1, DAL4, DAP2, DBF2, DCK1, DEF1,
DFI1, DIP5, DPP1, EAF6, ECE1, ECM22, ECM33, EFG1, EMC9, ENO1, ERG13, ERG7, FAA4, FAD2, FAT1, FCR1, FCY23, FEN1, FET31, FET34, FGR17, FGR37, FLC1, FLC3, FLO8,
FMO2, FRE10, FRP3, GAC2, GAL1, GAL10, GAL102, GAL7, GAP4, GDS1, GIT1, GIT3, GLY1, GPD1, GPX2, GRF10, GSC1, GSL1, GSY1, GUT2, HAL9, HAP41, HGT1, HGT17, HGT2,
HGT7, HGT8, HIS1, HIT1, HMS1, HYR1, IFF8, IFH1, IHD1, ILV5, INO1, INO2, IPL1, ISU1, ISW2, KGD2, KIS2, KTI11, LIP3, LPD1, LPI9, LRG1, LSC1, MDG1, MED15,
MET10, MIG1, MIT1, MLP1, MLS1, MNN1, MNN12, MNN45, MOH1, MP65, MSN4, NDT80, NRG1, OFI1, OSH3, PDE1, PDX1, PEX7, PFK26, PGA16, PGA23, PGA31, PGA32, PGA34, PGA56,
PGA59, PGA62, PHM7, PHO84, PHO86, PIR1, PMA1, PMC1, POP3, PST3, PTH2, PTR22, RAD32, RAS2, RAX1, RBD1, RBR3, RBT4, RBT5, REG1, RFG1, RGS2, RGT1, RHB1, RHD1,
RIM101, RME1, RMT2, RNR3, ROA1, ROB1, RPL40B, RPS1, RPS21, RPS8A, SAP2, SAP4, SAP6, SAP7, SBP1, SCH9, SFL1, SFL2, SFU1, SGA1, SHA3, SIM1, SIT1, SMM1, SOD3,
SOK1, SPE2, SPO75, SRR1, SSA2, SSN6, SSU1, STP1, STP2, STP4, SUL2, SUR7, SUT1, SWE1, TCC1, TEC1, TEM1, TLO1, TOS1, TYE7, UME6, UTP22, VPH2, VPS41, WOR1,
WOR2, WOR3, WOR4, WSC2, WSC4, YCP4, YHB1, YHB5, YIM1, YWP1, ZCF1, ZCF21, ZCF31, ZCF8, ZRT2

Chip-on-chip (direct evidence; PMID 23855748). Strain SC5314. Condition: Opaque cells. Genes bound (77):
AAF1, ADAEC, AGA1, ALO1, BRG1, BUD20, C1_00790W_A, C1_01510W_A, C1_02730W_A, C1_05150C_A, C1_05900W_A, C1_06320W_A, C1_10140C_A, C1_10580C_A, C2_03530W_A, MNN41, C2_05640W_A, C3_04730C_A, C3_05160C_A, C3_06950W_A, C3_07550C_A, C5_02640W_A, C5_03410C_A, C5_03430W_A, CSU52,
C5_04140W_A, C7_01680C_A, C7_01690W_A, C7_04210C_A, CAM1, CHT2, CRZ2, CR_00130C_A, CR_02630C_A, CR_06140W_A, CTF18, CZF1, DAP2, EFG1, FAT1, FCY23, FTR1, GAC2, GAL1, GAL10, GAL102, GAL7, HGC1, HNM4, HYR1,
IFA14, IFF6, IPT1, MNN1, MNN12, NRG1, OFI1, PGA53, PGA56, PIR1, PTH2, PUT4, RBE1, RBR3, REP1, RFG1, RGS2, RHB1, SHA3, STE2, TCC1, UME6, VRG4, WOR1, WOR2,
WOR3, YWP1

Chip-on-chip (direct evidence; PMID 26274602). Strain SC5314. Condition: Hypoxia. Genes bound (345):
AAF1, AAT22, ABC1, ACS2, ADAEC, ADH1, AHR1, ALD5, ALS1, AMO2, APE2, ARH2, ARP8, ATP2, AVT7, BCR1, BDF1, BFA1, BMH1, BMT9, BNI4, BRG1, C1_00270W_A, C1_01360C_A, C1_01950C_A,
C1_02240W_A, C1_02370C_A, C1_03430W_A, C1_03870C_A, C1_03940W_A, C1_04180W_A, C1_04220C_A, RPN13, C1_04580C_A, C1_04590W_A, C1_04960C_A, C1_04970W_A, C1_05150C_A, C1_05540C_A, C1_05720W_A, C1_08350C_A, C1_08890C_A, C1_08900W_A, C1_09320C_A, C1_09330W_A, C1_09540W_A, C1_09570W_A, C1_10420C_A, C1_10840C_A, C1_10850W_A,
C1_11050W_A, C1_11080W_A, C1_11850W_A, C1_12370W_A, C1_12740W_A, C1_13030C_A, C1_13250W_A, C1_13330C_A, C1_13770C_A, C1_13810W_A, SMF13, C2_00220C_A, C2_02790C_A, C2_03110W_A, C2_03530W_A, MNN41, C2_03800C_A, C2_03900C_A, C2_04180C_A, C2_04300C_A, C2_04620W_A, C2_05380W_A, C2_06570C_A, C2_06610C_A, C2_06800C_A,
C2_07270W_A, C2_08200W_A, C2_08510W_A, C2_08850C_A, C2_10120W_A, C2_10160W_A, MET32, C3_01020W_A, C3_01060W_A, C3_01150C_A, C3_01180C_A, C3_01420C_A, C3_01430W_A, C3_01540W_A, C3_01560W_A, C3_01680C_A, C3_01690W_A, PAL1, C3_02210C_A, C3_02330C_A, C3_02340W_A, C3_02360C_A, C3_02410C_A, YSY6, C3_03980C_A,
C3_05160C_A, C3_05990C_A, C3_06860C_A, C3_07550C_A, C4_00330C_A, C4_00750C_A, C4_01300W_A, C4_01760W_A, C4_02720C_A, C4_02740W_A, C4_03050C_A, C4_04600C_A, TCA17, C4_06470W_A, C4_07260W_A, C5_00510W_A, C5_01110W_A, C5_01530C_A, C5_01540W_A, C5_01590W_A, C5_02110W_A, C5_03880C_A, CSU52, C5_03960W_A, C5_04140W_A,
C5_04290C_A, C5_04300C_A, C5_04310W_A, C5_04950C_A, C5_04960W_A, OCT1, C6_00490W_A, C6_00760W_A, C6_00890W_A, C6_02030C_A, C6_03300C_A, C6_03310W_A, C7_03230C_A, C7_03240W_A, C7_03310W_A, C7_03480W_A, C7_03860W_A, C7_04210C_A, CAN1, CAN2, CAP1, CAS4, CBF1, CBK1, CCN1,
CDC12, CDR3, CEF3, CEK1, CHT2, CHT3, CIT1, CLA4, CLN3, CPH2, CR_00280C_A, CR_00290W_A, CR_00310C_A, CR_00910W_A, CR_01440C_A, CR_02300C_A, CR_02510W_A, CR_02630C_A, CR_03250C_A, CR_03260W_A, CR_03760W_A, CR_03780C_A, CR_03930C_A, CR_03940W_A, CR_04830C_A,
CR_06450W_A, CSR1, CTP1, CUP9, CYB5, CYR1, DBF2, DEF1, DIP5, DUR32, EAF6, EFG1, ELA1, ENO1, ERG10, ERG11, ERG13, ERG3, FAA4, FAT1, FBA1, FET31, FGR23, FOX2, FRP3,
FTR1, GIT2, GLC7, GLN3, GND1, GPD2, GPX2, GRR1, GSC1, GSL1, GUT2, GZF3, HAP41, HGT1, HGT2, HGT7, HIT1, HOL2, HPC2, HTA1, HTA2, HTB1, HYR1, IFF8, IHD2,
INO1, IRO1, ISU1, KGD2, KIC1, KIS2, KTR2, LEU42, LIP8, LMO1, LPD1, LRG1, LSC1, MCR1, MET3, MET6, MIH1, MIT1, MP65, MSS4, MYO2, NDH51, NRG1, NRM1, OFI1,
OLE1, PCL5, PDC11, PDR16, PDX1, PET127, PFK1, PGA34, PGA44, PGA54, PGA55, PGA59, PGA62, PGK1, PHA2, PHO23, PHO8, PKH3, PMA1, POX18, PTC7, PTP3, RAP1, RBD1, RBE1,
RFG1, RHB1, RHO1, RIB1, RIB3, RIB4, RME1, ROB1, ROM2, RPL14, RPL17B, RPL19A, RPL20B, RPL25, RPL27A, RPL29, RPL37B, RPL38, RPL42, RPL43A, RPL9B, RPM2, RPN4, RPS1, RPS14B,
RPS18, RPS20, RPS22A, RPS23A, RPS30, RPS4A, RTF1, RXT3, SAC3, SAH1, SAM2, SAP98, SBP1, SCP1, SCT1, SET6, SFU1, SHA3, SIM1, SNU114, SPE2, SPO75, SSA2, STE11, STE4,
STP2, SWE1, TCC1, TDH3, TEC1, TEM1, TOP1, TOS1, TPK1, TPO3, TYE7, URA2, WOR2, WOR3, WOR4, WRS1, WSC4, XOG1, ZCF17, ZCF21

Northern blot - wt vs TF mutant (indirect evidence; PMID 10464197). Strain SC5314. Condition: 10% fetal calf serum. Genes positively regulated (1):
HWP1

Northern blot - wt vs TF mutant (indirect evidence; PMID 10790384). Strain SC5314. Condition: Spider. Genes positively regulated (7):
ALS1, ECE1, HWP1, HYR1, RBT1, RBT4, RBT5

Northern blot - wt vs TF mutant (indirect evidence; PMID 10790384). Strain SC5314. Condition: 10% fetal calf serum. Genes positively regulated (7):
ALS1, ECE1, HWP1, HYR1, RBT1, RBT4, RBT5

colony morphology (indirect evidence; PMID 10848590). Strain SC5314. Condition: medium 199 pH 4.0. Genes positively regulated (1):
RIM101

Northern blot - wt vs TF mutant (indirect evidence; PMID 11083847). Strain SC5314. Condition: 10% fetal calf serum. Genes positively regulated (4):
HYR1, SAP4, SAP5, SAP6

Northern blot - wt vs TF mutant (indirect evidence; PMID 11395474). Strain SC5314. Condition: YPD-10% fetal calf serum. Genes positively regulated (2):
ALS3, HYR1

Northern blot - wt vs TF mutant (indirect evidence; PMID 11595734). Strain SC5314. Condition: Lee's medium 37oC. Genes positively regulated (9):
C6_02690C_A, DDR48, ECE1, HWP1, HYR1, RBT1, RBT4, SAP5, TEC1

Northern blot - wt vs TF mutant (indirect evidence; PMID 11595734). Strain SC5314. Condition: Serum 37oC. Genes positively regulated (8):
DDR48, ECE1, HWP1, HYR1, RBT1, RBT4, SAP5, TEC1

Northern blot - wt vs TF mutant (indirect evidence; PMID 11595734). Strain SC5314. Condition: Control 37oC. Genes positively regulated (8):
DDR48, ECE1, HWP1, HYR1, RBT1, RBT4, SAP5, TEC1

Northern blot - wt vs TF mutant (indirect evidence; PMID 11595734). Strain SC5314. Condition: Serum 25oC. Genes negatively regulated (1):
EBP1

Northern blot - wt vs TF mutant (indirect evidence; PMID 11595734). Strain SC5314. Condition: Serum 37oC. Genes negatively regulated (1):
EBP1

Northern blot - wt vs TF mutant (indirect evidence; PMID 11595734). Strain SC5314. Condition: Control 37oC. Genes negatively regulated (1):
EBP1

Microarray analysis - wt vs TF mutant (indirect evidence; PMID 11595734). Strain SC5314. Condition: Lee's medium 37oC. Genes positively regulated (5):
EBP1, ECE1, HWP1, HYR1, RBT1

Microarray analysis - wt vs TF mutant (indirect evidence; PMID 11595734). Strain SC5314. Condition: Serum 37oC. Genes positively regulated (6):
EBP1, ECE1, HWP1, HYR1, RBT1, RBT4

Microarray analysis - wt vs TF mutant (indirect evidence; PMID 11595734). Strain SC5314. Condition: Lee's medium 25oC. Genes positively regulated (2):
HSP12, WH11

Northern blot - wt vs TF mutant (indirect evidence; PMID 11595734). Strain SC5314. Condition: Lee's medium 25oC. Genes positively regulated (2):
RBT1, TEC1

Northern blot - wt vs TF mutant (indirect evidence; PMID 11595734). Strain SC5314. Condition: Serum 25oC. Genes positively regulated (1):
TEC1

Northern blot - wt vs TF mutant (indirect evidence; PMID 11595734). Strain SC5314. Condition: Lee's medium 25oC. Genes negatively regulated (1):
WH11

% MPA-sensitive cells (indirect evidence; PMID 11796627). Strain SC5314. Condition: intraperitoneal infection. Genes positively regulated (1):
SAP5

Northern blot - wt vs TF mutant (indirect evidence; PMID 11967069). Strain SC5314. Condition: RPMI 1640 + L-glutamine 25oC. Genes positively regulated (1):
ALS1

Microarray analysis - wt vs TF mutant (indirect evidence; PMID 12388749). Strain SC5314. Condition: YPD 30.C. Genes negatively regulated (3):
CTR1, HGT1, HST7

Microarray analysis - wt vs TF mutant (indirect evidence; PMID 12388749). Strain SC5314. Condition: YPD 30.C. Genes positively regulated (7):
ECM4, GLK1, GRE2, HSP12, IRO1, RHR2, SNO1

Microarray analysis - wt vs TF mutant (indirect evidence; PMID 12492856). Strain SC5314. Condition: alfa-MEM 25.C. Genes positively regulated (20):
ALA1, ALS9, C1_08840W_A, C1_10350C_A, C1_10810W_A, C4_03480C_A, CHS4, CHT1, CHT2, CIP1, CSA1, HWP1, HWP2, IFF11, PGA13, PGA37, PHO113, RBT4, RTA4, TRA1

Microarray analysis - wt vs TF mutant (indirect evidence; PMID 12492856). Strain SC5314. Condition: Serum 37oC. Genes positively regulated (15):
ALA1, ALS9, CHS3, GSL1, HWP1, HWP2, HYR1, IFF11, KRE1, PGA13, PHR1, RBT1, RBT4, RTA4, SUN41

Microarray analysis - wt vs TF mutant (indirect evidence; PMID 12492856). Strain SC5314. Condition: Control. Genes positively regulated (13):
ALA1, ALS3, ALS4, C4_03480C_A, CHS3, CR_06510W_A, CSA1, FGR23, GSC1, INT1, KRE1, RBT4, YWP1

Microarray analysis - wt vs TF mutant (indirect evidence; PMID 12492856). Strain SC5314. Condition: Control. Genes negatively regulated (7):
ALS7, C1_03270W_A, CHT2, CIP1, KRE62, PHO113, SMI1

Microarray analysis - wt vs TF mutant (indirect evidence; PMID 12492856). Strain SC5314. Condition: alfa-MEM 37.C. Genes negatively regulated (4):
CHT3, PIR1, RBE1, YWP1

Microarray analysis - wt vs TF mutant (indirect evidence; PMID 12492856). Strain SC5314. Condition: Serum 37oC. Genes negatively regulated (3):
PIR1, RBE1, YWP1

Northern blot - wt vs TF mutant (indirect evidence; PMID 12492856). Strain SC5314. Condition: Control. Genes negatively regulated (1):
RBE1

Microarray analysis - wt vs TF mutant (indirect evidence; PMID 12492856). Strain SC5314. Condition: alfa-MEM 25.C. Genes negatively regulated (1):
RBE1

Northern blot - wt vs TF mutant (indirect evidence; PMID 12492856). Strain SC5314. Condition: alfa-MEM 37.C. Genes negatively regulated (1):
YWP1

Northern blot - wt vs TF mutant (indirect evidence; PMID 12492856). Strain SC5314. Condition: Control. Genes positively regulated (1):
YWP1

Northern blot - wt vs TF mutant (indirect evidence; PMID 14617819). Strain SC5314. Condition: YPD + 10% serum at 37oC. Genes positively regulated (1):
SOD5

Northern blot - wt vs TF mutant (indirect evidence; PMID 14617819). Strain SC5314. Condition: YPD 30.C. Genes negatively regulated (1):
SOD5

Northern blot - wt vs TF mutant (indirect evidence; PMID 14665461). Strain SC5314. Condition: YPD-10% fetal calf serum 37oC. Genes positively regulated (1):
EAP1

Northern blot - wt vs TF mutant (indirect evidence; PMID 14665461). Strain SC5314. Condition: YPD 30.C. Genes positively regulated (1):
EAP1

Microarray analysis - wt vs TF mutant (indirect evidence; PMID 15269278). Strain SC5314. Condition: YPD 30.C. Genes negatively regulated (2):
C3_07540C_A, PGA54

Microarray analysis - wt vs TF mutant (indirect evidence; PMID 15269278). Strain SC5314. Condition: YPD + 10% fetal bovine at 37oC. Genes negatively regulated (2):
CHT2, ECM17

Microarray analysis - wt vs TF mutant (indirect evidence; PMID 15269278). Strain SC5314. Condition: YPD + 10% fetal bovine at 37oC. Genes positively regulated (2):
HWP1, RBT1

Microarray analysis - wt vs TF mutant (indirect evidence; PMID 15269278). Strain SC5314. Condition: YPD 30.C. Genes positively regulated (1):
RCT1

RT-PCR - wt vs TF mutant (indirect evidence; PMID 15728931). Strain SC5314. Condition: Control. Genes negatively regulated (1):
ERG3

Microarray analysis - wt vs TF mutant (indirect evidence; PMID 16267276). Strain SC5314. Condition: Lee's medium 25oC. Genes positively regulated (5):
ALS3, HWP1, IHD1, IRO1, RBT1

Microarray analysis - wt vs TF mutant (indirect evidence; PMID 16267276). Strain SC5314. Condition: Lee's medium 37oC. Genes positively regulated (10):
ALS3, ECE1, HGC1, HWP1, HYR1, IHD1, IRO1, MAL2, RBT1, SAP5

Microarray analysis - wt vs TF mutant (indirect evidence; PMID 16267276). Strain SC5314. Condition: Serum 37oC. Genes positively regulated (8):
ALS3, ECE1, HGC1, HWP1, HYR1, IHD1, RBT1, SAP5

Microarray analysis - wt vs TF mutant (indirect evidence; PMID 16267276). Strain SC5314. Condition: Control. Genes negatively regulated (3):
ALS3, HGC1, SAP5

Microarray analysis - wt vs TF mutant (indirect evidence; PMID 16267276). Strain SC5314. Condition: Lee's medium 25oC. Genes negatively regulated (3):
RTT102, HSP31, RGT1

Microarray analysis - wt vs TF mutant (indirect evidence; PMID 16267276). Strain SC5314. Condition: Lee's medium 37oC. Genes negatively regulated (3):
RTT102, HSP31, RGT1

Northern blot - wt vs TF mutant (indirect evidence; PMID 16267276). Strain SC5314. Condition: Lee's medium 37oC. Genes positively regulated (2):
HGC1, IHD1

Northern blot - wt vs TF mutant (indirect evidence; PMID 16267276). Strain SC5314. Condition: Serum 37oC. Genes positively regulated (2):
HGC1, IHD1

Northern blot - wt vs TF mutant (indirect evidence; PMID 16267276). Strain SC5314. Condition: Lee's medium 25oC. Genes negatively regulated (1):
HSP31

Northern blot - wt vs TF mutant (indirect evidence; PMID 16267276). Strain SC5314. Condition: Lee's medium 37oC. Genes negatively regulated (1):
HSP31

Microarray analysis - wt vs TF mutant (indirect evidence; PMID 16267276). Strain SC5314. Condition: Serum 37oC. Genes negatively regulated (2):
HSP31, RGT1

Microarray analysis - wt vs TF mutant (indirect evidence; PMID 16267276). Strain SC5314. Condition: Control. Genes positively regulated (3):
HSP31, HWP1, HYR1

Northern blot - wt vs TF mutant (indirect evidence; PMID 16339733). Strain SC5314. Condition: alfa-MEM 37.C. Genes positively regulated (1):
CIP1

Proteomics - wt vs TF mutant (indirect evidence; PMID 16487333). Strain SC5314. Condition: RPMI 1640 + L-glutamine + MOPS. Genes positively regulated (18):
ADH1, AHP1, CAP1, EGD1, EGD2, FBA1, GPM1, GUK1, HEM13, IMH3, PGK1, PMM1, RBP1, SOD1, SSB1, STI1, TPI1, ZWF1

Proteomics - wt vs TF mutant (indirect evidence; PMID 16487333). Strain SC5314. Condition: RPMI 1640 + L-glutamine + MOPS. Genes negatively regulated (3):
ASN1, MET6, TKL1

Northern blot - wt vs TF mutant (indirect evidence; PMID 16854431). Strain SC5314. Condition: Stream of 99.9% nitrogen (hypoxia). Genes positively regulated (4):
ACC1, OLE1, OLE2, YWP1

RT-PCR - wt vs TF mutant (indirect evidence; PMID 17325946). Strain SC5314. Condition: YNB salts medium + 1.0 mg/ml Hemoglobin at 37oC. Genes positively regulated (1):
HWP1

RT-PCR - wt vs TF mutant (indirect evidence; PMID 17325946). Strain SC5314. Condition: YNB salts medium + 10% serum at 37oC. Genes positively regulated (1):
HWP1

RT-PCR - wt vs TF mutant (indirect evidence; PMID 18069889). Strain SC5314. Condition: RPMI-serum at 37oC. Genes positively regulated (3):
ECE1, RBT1, RBT4

Microarray analysis - wt vs TF mutant (indirect evidence; PMID 19346360). Strain SC5314. Condition: YPD + 10% serum at 37oC + normoxia + 40 ?g/ml doxycycline. Genes positively regulated (20):
ALS2, ALS3, C1_09930W_A, C2_06650C_A, C4_06370C_A, CR_06140W_A, CTA2, CTR1, DCK1, ECE1, EFG1, FRE30, HWP1, MYO2, PGA54, PMT2, SEC61, SOD3, THS1, YHB4

Microarray analysis - wt vs TF mutant (indirect evidence; PMID 19346360). Strain SC5314. Condition: YPD + 10% serum at 37oC + normoxia + 40 ?g/ml doxycycline. Genes negatively regulated (7):
ATX1, C5_04380C_A, HGT17, MRV2, PCK1, PRN3, SOD5

Northern blot - wt vs TF mutant (indirect evidence; PMID 19528234). Strain SC5314. Condition: YPD + serum at 37oC. Genes negatively regulated (2):
CHT3, SCW11

Northern blot - wt vs TF mutant (indirect evidence; PMID 19528234). Strain SC5314. Condition: YPD 30.C. Genes negatively regulated (2):
CHT3, SCW11

Northern blot - wt vs TF mutant (indirect evidence; PMID 22037180). Strain SC5314. Condition: 10 ng/ml caspofungin. Genes positively regulated (1):
ALS1

Microarray analysis - WT vs TF Deletion (indirect evidence; PMID 22365851). Strain HLC37. Condition: Cells grown overnight in YPD at 30°C, diluted to OD600 0.2, and grown overnight again with 10 μM geldanamycin. Cells were again diluted to OD600 0.2 in the same conditions and grown to mid-log phase. Genes positively regulated (19):
ADH5, ANT1, ATO1, ATO2, C1_02270C_A, C1_08900W_A, DNF2, C5_02480W_A, C5_03030W_A, C5_03770C_A, C7_03230C_A, CHT3, FOX2, GAL10, IHD1, PXP2, REP1, TOM1, WOR4

Microarray analysis - WT vs TF Deletion (indirect evidence; PMID 22365851). Strain HLC37. Condition: Cells grown overnight in YPD at 30°C, diluted to OD600 0.2, and grown overnight again with 10 μM geldanamycin. Cells were again diluted to OD600 0.2 in the same conditions and grown to mid-log phase. Genes negatively regulated (25):
ARG1, BMT4, BUL1, C1_10060C_A, C1_14630C_A, C2_01910W_A, C2_09880C_A, C3_02750W_A, C3_04360W_A, C4_06940C_A, C4_06960W_A, C7_00200W_A, C7_01170C_A, CAT8, CR_06500C_A, CR_06510W_A, CR_06650C_A, CR_06790C_A, CR_07740W_A, ECM15, IFG3, KTI11, MDS3, RPS27, YHB4

Microarray analysis - WT vs TF Deletion (indirect evidence; PMID 22365851). Strain HLC37. Condition: Cells grown overnight in YPD at 30°C, diluted to OD600 0.2, and grown overnight again. Cells were again diluted to OD600 0.2 in the same conditions and grown to mid-log phase. Genes positively regulated (26):
ATO2, C1_05520W_A, C1_08900W_A, C1_11670W_A, C2_03110W_A, C3_01180C_A, C3_07670W_A, C4_05730W_A, CDR3, CHA1, CHT3, CSH1, CTF1, ENG1, FMA1, FRE10, GAL1, GCV2, HGT10, MEP1, MNN4, OPT4, PHM7, WOR3, WOR4,
YWP1

Microarray analysis - WT vs TF Deletion (indirect evidence; PMID 23855748). Strain AHY135. Condition: Grown on synthetic complete media supplemented with 100 μg/mL uridine and 2% glucose at 25°C. Transcription factor gene deletion. Genes positively regulated (1):
YWP1

Western blot - wt vs TF mutant (indirect evidence; PMID 24628998). Strain SC5314. Condition: Modified Lee's medium + 0.1% glucose at 37oC. Genes positively regulated (1):
SAP5

Western blot - wt vs TF mutant (indirect evidence; PMID 24628998). Strain SC5314. Condition: Modified Lee's medium + 2% glucose at 37oC. Genes positively regulated (1):
SAP5

RT-PCR - wt vs TF mutant (indirect evidence; PMID 25001410). Strain SC5314. Condition: YPD 30.C. Genes negatively regulated (1):
ACE2

RT-PCR - wt vs TF mutant (indirect evidence; PMID 25025778). Strain SC5314. Condition: SD + 10% bovine serum at 37oC. Genes positively regulated (1):
MPS1

Western blot - wt vs TF mutant (indirect evidence; PMID 25716417). Strain SC5314. Condition: Control. Genes negatively regulated (1):
AFT2

RT-PCR - wt vs TF mutant (indirect evidence; PMID 26274602). Strain SC5314. Condition: 0.2% O2 hypoxia + 6% CO2. Genes negatively regulated (2):
ACE2, BRG1

RT-PCR - wt vs TF mutant (indirect evidence; PMID 26274602). Strain SC5314. Condition: 0.2% O2 hypoxia. Genes negatively regulated (4):
BCR1, CEK1, CPH1, KIC1

RT-PCR - wt vs TF mutant (indirect evidence; PMID 26274602). Strain SC5314. Condition: 0.2% O2 hypoxia. Genes positively regulated (2):
CYR1, STE11

Western blot - wt vs TF mutant (indirect evidence; PMID 27751952). Strain SC5314. Condition: Spider medium growth, 37.C. Genes negatively regulated (1):
GLR1

NanoString wt vs TF mutant (indirect evidence; PMID 27935965). Strain SC5314. Condition: YPD growth, 37.C. Genes positively regulated (5):
ALS3, ECE1, HWP1, IHD1, RBT1

NanoString wt vs TF mutant (indirect evidence; PMID 27935965). Strain SC5314. Condition: YPD growth, 37.C, 4h. Genes positively regulated (5):
ALS3, ECE1, HWP1, IHD1, RBT1

RT-PCR - wt vs TF mutant (indirect evidence; PMID 28481721). Strain SC5314. Condition: Growth on mouse model of oral infction, co-infection with S. oralis with 4 days. Genes positively regulated (1):
ALS1

RT-PCR - wt vs TF mutant (indirect evidence; PMID 28481721). Strain SC5314. Condition: Growth on organotypic oral mucosal constructs for 16h, co-culture with S. oralis. Genes positively regulated (1):
ALS1

RT-PCR - TF mutant vs TF complementation (indirect evidence; PMID 28481721). Strain SN425. Condition: Biofilm in organotypic oral mucosal constructs in co-culture with S. oralis  for 16h. Genes positively regulated (1):
ALS1

RT-PCR - wt vs TF mutant (indirect evidence; PMID 28760935). Strain SC5314. Condition: In vivo mouse infection. Genes positively regulated (2):
SAP2, SAP5

RT-PCR - wt vs TF mutant (indirect evidence; PMID 28787458). Strain SC5314. Condition: YPD growth, 37.C, 5% CO2 during 24h. Genes positively regulated (4):
CIT1, IDH1, MDH1-1, SFL2

RT-PCR - wt vs TF overexpression (indirect evidence; PMID 28787458). Strain CAI4. Condition: YPD agar at 37.C in 5% CO2. Genes positively regulated (2):
CIT1, MDH1-1

RT-PCR - wt vs TF mutant (indirect evidence; PMID 28787458). Strain SN152. Condition: YPD agar at 37.C in 5% CO2. Genes positively regulated (3):
IDH1, MDH1-1, SFL2

RT-PCR - wt vs TF mutant (indirect evidence; PMID 28787458). Strain CAI4. Condition: YPD agar at 37.C. Genes negatively regulated (1):
SFL2

RT-PCR - wt vs TF mutant (indirect evidence; PMID 28793308). Strain SC5314. Condition: Biofilm growth in YETS medium (48h). Genes positively regulated (2):
BRG1, TEC1

RT-PCR - wt vs TF mutant (indirect evidence; PMID 28793308). Strain SN250. Condition: 48h biofilm. Genes positively regulated (3):
NDT80, ROB1, TEC1

RT-PCR - wt vs TF mutant (indirect evidence; PMID 28814742). Strain SC5314. Condition: YPD growth during 30 min hyphal induction (10% FCS). Genes positively regulated (1):
ECE1

RT-PCR - wt vs TF mutant (indirect evidence; PMID 28814742). Strain SC5314. Condition: YPD. Genes negatively regulated (1):
NRG1

RT-PCR - wt vs TF mutant (indirect evidence; PMID 28814742). Strain SC5314. Condition: YPD growth during 30 min hyphal induction (10% FCS). Genes negatively regulated (1):
NRG1

RT-PCR - wt vs TF mutant (indirect evidence; PMID 28814742). Strain SC5314. Condition: YPD growth (control). Genes negatively regulated (1):
NRG1

RT-PCR - wt vs TF mutant (indirect evidence; PMID 29318385). Strain SC5314. Condition: Biofilm-inducing media YETS. Genes negatively regulated (3):
ALS1, HWP1, SAP6

RT-PCR - wt vs TF mutant (indirect evidence; PMID 29371550). Strain SC5314. Condition: Growth on Caco2-cells + 0.25 microg/mL 2-bromo-2-chloro-2-(4-chlorophenylsulfonyl)-1-phenylethanone. Genes positively regulated (1):
KEX2

RT-PCR - wt vs TF mutant (indirect evidence; PMID 29371550). Strain SC5314. Condition: YPD growth + 0.25 microg/mL 2-bromo-2-chloro-2-(4-chlorophenylsulfonyl)-1-phenylethanone. Genes positively regulated (1):
KEX2

RT-PCR - wt vs TF mutant (indirect evidence; PMID 30596634). Strain SC5314. Condition: Anaerobic growth in Todd-Hewitt at 37.C for 24h. Genes positively regulated (2):
HMS1, TYE7

RT-PCR - wt vs TF mutant (indirect evidence; PMID 30870623). Strain SN250. Condition: Murine model large intestine colonization for 10 days. Genes positively regulated (1):
SAP6

RT-PCR - wt vs TF mutant (indirect evidence; PMID 30996111). Strain SC5314. Condition: Lee's-GlcNAc agar at 37.C in 5% CO2. Genes negatively regulated (10):
CDR3, NDT80, OP4, SFL1, SSN6, WOR1, WOR2, WOR3, WOR4, ZCF21

RT-PCR - wt vs TF mutant (indirect evidence; PMID 30996111). Strain SC5314. Condition: Lee's-GlcNAc agar at 37.C in 5% CO2. Genes positively regulated (4):
CZF1, MTLALPHA2, SFL2, UME6

RNA-seq - wt vs TF mutant (indirect evidence; PMID 31116789). Strain P87. Condition: Hyphal growth (RPMI + 10% serum at 37°C for 4 hours). Genes negatively regulated (11):
ADH4, C1_02890C_A, C1_04930C_A, C1_06870C_A, C1_11020W_A, C4_02650C_A, C5_03450W_A, C5_04690C_A, LIP9, C6_03510C_A, C3_07980C_A

NanoString wt vs TF mutant (indirect evidence; PMID 31116789). Strain SC5314. Condition: Hyphal growth (RPMI + 10% serum at 37°C for 4 hours). Genes positively regulated (23):
ADH5, ALS1, ALS3, BRG1, C3_01540W_A, DDR48, ECE1, FAV2, FDH1, HWP1, HYR1, IHD1, PCK1, RBT1, RCT1, RHR2, SAP4, SAP5, SAP6, SOD5, STF2, UCF1, UME6

NanoString wt vs TF mutant (indirect evidence; PMID 31116789). Strain P76067. Condition: Hyphal growth (RPMI + 10% serum at 37°C for 4 hours). Genes positively regulated (4):
AGO1, KIP4, PHR2, SHA3

NanoString wt vs TF mutant (indirect evidence; PMID 31116789). Strain P76067. Condition: Hyphal growth (RPMI + 10% serum at 37°C for 4 hours). Genes negatively regulated (3):
ALS4, GAP2, GPD2

NanoString wt vs TF mutant (indirect evidence; PMID 31116789). Strain P57055. Condition: Hyphal growth (RPMI + 10% serum at 37°C for 4 hours). Genes negatively regulated (9):
ARG1, C1_11320C_A, CIT1, FBP1, GCA2, PGA17, PRA1, SCW4, ZRT101

RNA-seq - wt vs TF mutant (indirect evidence; PMID 31116789). Strain P87. Condition: Hyphal growth (RPMI + 10% serum at 37°C for 4 hours). Genes positively regulated (16):
C1_10810W_A, C2_06560W_A, C2_07580W_A, C2_08740W_A, C3_01900C_A, SMF11, C4_06620C_A, C6_04190C_A, C7_02920W_A, CR_01630C_A, CR_02340W_A, VHT1, LIP1, PRR2, tP(UGG)2, C1_06140C_A

NanoString wt vs TF mutant (indirect evidence; PMID 31116789). Strain P7055. Condition: Hyphal growth (RPMI + 10% serum at 37°C for 4 hours). Genes positively regulated (2):
C2_07630C_A, RNR22

NanoString wt vs TF mutant (indirect evidence; PMID 31116789). Strain P75010. Condition: Hyphal growth (RPMI + 10% serum at 37°C for 4 hours). Genes negatively regulated (2):
CDR1, ECM331

NanoString wt vs TF mutant (indirect evidence; PMID 31116789). Strain P87. Condition: Hyphal growth (RPMI + 10% serum at 37°C for 4 hours). Genes positively regulated (5):
CRH11, FRP3, GAL1, SIT1, TYE7

NanoString wt vs TF mutant (indirect evidence; PMID 31116789). Strain P87. Condition: Hyphal growth (RPMI + 10% serum at 37°C for 4 hours). Genes negatively regulated (3):
FRP2, GCN4, RIM101

NanoString wt vs TF mutant (indirect evidence; PMID 31116789). Strain P75010. Condition: Hyphal growth (RPMI + 10% serum at 37°C for 4 hours). Genes positively regulated (4):
HSP70, PFK2, TDH3, YHB1

RNA-seq analysis - WT vs TF Deletion (indirect evidence; PMID 31116789). Strain P75010. Condition: Grown overnight cultures into 25 ml of RPMI + 10% serum to an OD600 of 0.2. Cells were then grown for 4 hours with vigorous shaking (225 rpm) in an incubator shaker. Transcription factor gene deletion. Genes positively regulated (1):
tD(GUC)3
